Organism: Penicillium brefeldianum (Eupenicillium brefeldianum)

Member: Highly reducing polyketide synthase, gene Bref-PKS, UniProt A0A068ABB7, EC 2.3.1.-
  Cofactors: pantetheine 4'-phosphate
  Function: Highly reducing polyketide synthase; part of the gene cluster that mediates the biosynthesis of brefeldin A (BFA), a protein transport inhibitor that shows antiviral, antifungal, and antitumor properties (PubMed:24845309). The proposed biosynthesis of BFA involves formation of an acyclic polyketide chain that is differentially tailored throughout the backbone (PubMed:24845309). The highly reducing polyketide synthase Bref-PKS is proposed to synthesize the precisely reduced octaketide precursor, which could then be directly offloaded by the thiohydrolase enzyme Bref-TH followed by a cytochrome P450 monooxygenase-mediated formation of the cyclopentane ring and macrocyclization to afford 7-deoxy BFA. Alternatively, the first ring annulation can also occur on the ACP-tethered intermediate before the thiohydrolase release and lactonization (PubMed:24845309). The C7-hydroxylation by another cytochrome P450 monooxygenase is believed to be the final step in the process to obtain the final structure of BFA (PubMed:24845309). In addition to the HRPKS Bref-PKS and the thiohydrolase Bref-TH, the brefeldin A biosynthesis cluster contains 4 cytochrome p450 monooxygenases (called orf3 to orf6), as well a the probable cluster-specific transcription regulator orf8 (PubMed:24845309).
  Evidence for the pathway: experimental (PMID:24845309)
Member: Thiohydrolase, gene Bref-TH, UniProt A0A068ACU9, EC 3.1.-.-
  Function: Thiohydrolase; part of the gene cluster that mediates the biosynthesis of brefeldin A (BFA), a protein transport inhibitor that shows antiviral, antifungal, and antitumor properties (PubMed:24845309). The proposed biosynthesis of BFA involves formation of an acyclic polyketide chain that is differentially tailored throughout the backbone (PubMed:24845309). The highly reducing polyketide synthase Bref-PKS is proposed to synthesize the precisely reduced octaketide precursor, which could then be directly offloaded by the thiohydrolase enzyme Bref-TH followed by a cytochrome P450 monooxygenase-mediated formation of the cyclopentane ring and macrocyclization to afford 7-deoxy BFA. Alternatively, the first ring annulation can also occur on the ACP-tethered intermediate before the thiohydrolase release and lactonization (PubMed:24845309). The C7-hydroxylation by another cytochrome P450 monooxygenase is believed to be the final step in the process to obtain the final structure of BFA (PubMed:24845309). In addition to the HRPKS Bref-PKS and the thiohydrolase Bref-TH, the brefeldin A biosynthesis cluster contains 4 cytochrome p450 monooxygenases (called orf3 to orf6), as well a the probable cluster-specific transcription regulator orf8 (PubMed:24845309).
  Evidence for the pathway: experimental (PMID:24845309)
Member: Cytochrome P450 monooxygenase orf3, gene orf3, UniProt A0A068A9T2, EC 1.-.-.-
  Cofactors: heme
  Location: Membrane; Single-pass membrane protein
  Function: Cytochrome P450 monooxygenase; part of the gene cluster that mediates the biosynthesis of brefeldin A (BFA), a protein transport inhibitor that shows antiviral, antifungal, and antitumor properties (PubMed:24845309). The proposed biosynthesis of BFA involves formation of an acyclic polyketide chain that is differentially tailored throughout the backbone (PubMed:24845309). The highly reducing polyketide synthase Bref-PKS is proposed to synthesize the precisely reduced octaketide precursor, which could then be directly offloaded by the thiohydrolase enzyme Bref-TH followed by a cytochrome P450 monooxygenase-mediated formation of the cyclopentane ring and macrocyclization to afford 7-deoxy BFA. Alternatively, the first ring annulation can also occur on the ACP-tethered intermediate before the thiohydrolase release and lactonization (PubMed:24845309). The C7-hydroxylation by another cytochrome P450 monooxygenase is believed to be the final step in the process to obtain the final structure of BFA (PubMed:24845309). In addition to the HRPKS Bref-PKS and the thiohydrolase Bref-TH, the brefeldin A biosynthesis cluster contains 4 cytochrome p450 monooxygenases (called orf3 to orf6), as well a the probable cluster-specific transcription regulator orf8 (PubMed:24845309).
  Evidence for the pathway: curator inference (PMID:24845309)
Member: Cytochrome P450 monooxygenase orf4, gene orf4, UniProt A0A068AA98, EC 1.-.-.-
  Cofactors: heme
  Function: Cytochrome P450 monooxygenase; part of the gene cluster that mediates the biosynthesis of brefeldin A (BFA), a protein transport inhibitor that shows antiviral, antifungal, and antitumor properties (PubMed:24845309). The proposed biosynthesis of BFA involves formation of an acyclic polyketide chain that is differentially tailored throughout the backbone (PubMed:24845309). The highly reducing polyketide synthase Bref-PKS is proposed to synthesize the precisely reduced octaketide precursor, which could then be directly offloaded by the thiohydrolase enzyme Bref-TH followed by a cytochrome P450 monooxygenase-mediated formation of the cyclopentane ring and macrocyclization to afford 7-deoxy BFA. Alternatively, the first ring annulation can also occur on the ACP-tethered intermediate before the thiohydrolase release and lactonization (PubMed:24845309). The C7-hydroxylation by another cytochrome P450 monooxygenase is believed to be the final step in the process to obtain the final structure of BFA (PubMed:24845309). In addition to the HRPKS Bref-PKS and the thiohydrolase Bref-TH, the brefeldin A biosynthesis cluster contains 4 cytochrome p450 monooxygenases (called orf3 to orf6), as well a the probable cluster-specific transcription regulator orf8 (PubMed:24845309).
  Evidence for the pathway: curator inference (PMID:24845309)
Member: Cytochrome P450 monooxygenase orf5, gene orf5, UniProt A0A068AA78, EC 1.-.-.-
  Cofactors: heme
  Location: Membrane; Single-pass membrane protein
  Function: Cytochrome P450 monooxygenase; part of the gene cluster that mediates the biosynthesis of brefeldin A (BFA), a protein transport inhibitor that shows antiviral, antifungal, and antitumor properties (PubMed:24845309). The proposed biosynthesis of BFA involves formation of an acyclic polyketide chain that is differentially tailored throughout the backbone (PubMed:24845309). The highly reducing polyketide synthase Bref-PKS is proposed to synthesize the precisely reduced octaketide precursor, which could then be directly offloaded by the thiohydrolase enzyme Bref-TH followed by a cytochrome P450 monooxygenase-mediated formation of the cyclopentane ring and macrocyclization to afford 7-deoxy BFA. Alternatively, the first ring annulation can also occur on the ACP-tethered intermediate before the thiohydrolase release and lactonization (PubMed:24845309). The C7-hydroxylation by another cytochrome P450 monooxygenase is believed to be the final step in the process to obtain the final structure of BFA (PubMed:24845309). In addition to the HRPKS Bref-PKS and the thiohydrolase Bref-TH, the brefeldin A biosynthesis cluster contains 4 cytochrome p450 monooxygenases (called orf3 to orf6), as well a the probable cluster-specific transcription regulator orf8 (PubMed:24845309).
  Evidence for the pathway: curator inference (PMID:24845309)
Member: Cytochrome P450 monooxygenase orf6, gene orf6, UniProt A0A068ACU3, EC 1.-.-.-
  Cofactors: heme
  Location: Membrane; Single-pass membrane protein
  Function: Cytochrome P450 monooxygenase; part of the gene cluster that mediates the biosynthesis of brefeldin A (BFA), a protein transport inhibitor that shows antiviral, antifungal, and antitumor properties (PubMed:24845309). The proposed biosynthesis of BFA involves formation of an acyclic polyketide chain that is differentially tailored throughout the backbone (PubMed:24845309). The highly reducing polyketide synthase Bref-PKS is proposed to synthesize the precisely reduced octaketide precursor, which could then be directly offloaded by the thiohydrolase enzyme Bref-TH followed by a cytochrome P450 monooxygenase-mediated formation of the cyclopentane ring and macrocyclization to afford 7-deoxy BFA. Alternatively, the first ring annulation can also occur on the ACP-tethered intermediate before the thiohydrolase release and lactonization (PubMed:24845309). The C7-hydroxylation by another cytochrome P450 monooxygenase is believed to be the final step in the process to obtain the final structure of BFA (PubMed:24845309). In addition to the HRPKS Bref-PKS and the thiohydrolase Bref-TH, the brefeldin A biosynthesis cluster contains 4 cytochrome p450 monooxygenases (called orf3 to orf6), as well a the probable cluster-specific transcription regulator orf8 (PubMed:24845309).
  Evidence for the pathway: curator inference (PMID:24845309)

Pathway: Mycotoxin biosynthesis in Penicillium brefeldianum (Eupenicillium brefeldianum).
